One subsystem of Parageobacillus thermoglucosidasius NCIMB 11955 genome-scale model (BioModels BIOMD0000001084), a genome-scale metabolic model of Parageobacillus thermoglucosidasius: 5 reactions and 15 genes.

- 2-Hydroxymuconate → gamma-Oxalocrotonate in the cytosol. hydroxymuconate tautomerase (EC 5.3.2.6), encoded by RTMO00927 or RTMO01262 or RTMO01828 or RTMO01885.
- gamma-Oxalocrotonate → 2-Hydroxy-2,4-pentadienoate + CO2 in the cytosol. 4-Oxalocrotonate carboxy-lyase (EC 4.1.1.77), encoded by RTMO01886 or RTMO01251.
- H2O + 2-Hydroxy-2,4-pentadienoate → 4-Hydroxy-2-oxopentanoate in the cytosol. 4-hydroxy-2-oxopentanoate hydro-lyase (2-oxopent-4-enoate-forming) (EC 4.2.1.80), encoded by RTMO01255.
- 4-Hydroxy-2-oxopentanoate → Pyruvate + H+ + Acetaldehyde in the cytosol. 4-hydroxy-2-oxopentanoate pyruvate-lyase (acetaldehyde-forming) (EC 4.1.3.39, 4.1.2.n4, 4.1.2.-), encoded by RTMO01252 or RTMO03547 or RTMO01887.
- CoA + NAD+ + Acetaldehyde ⇌ Acetyl-CoA + NADH + H+ in the cytosol. acetaldehyde:NAD+ oxidoreductase (CoA-acetylating) (EC 1.2.1.10), encoded by RTMO01253 or RTMO02838 or RTMO03546 or RTMO04740 or RTMO01888.

Genes: RTMO01253, RTMO02838, RTMO03546, RTMO04740, RTMO01888, RTMO01252, RTMO03547, RTMO01887, RTMO01255, RTMO01886, RTMO01251, RTMO00927, RTMO01262, RTMO01828, RTMO01885

Subsystem: 00621 - Dioxin degradation